OR2J2 (olfactory receptor, family 2, subfamily J, member 2)
Signalling relations curated in SPIKE. Organism: Homo sapiens.

- Member of: Olfactory receptors-F2 (family)